Antagonism of Smoothened receptor leading to orofacial clefting
Adverse outcome pathway 460, AOP-Wiki. Short name: Antagonism SMO leads to OFC
OECD status: Under Review

Abstract:
The Sonic Hedgehog (SHH) is a major signaling pathway of intercellular signaling during embryonic development. Disruption of SHH during critical periods of development can lead to orofacial clefts (OFCs). In canonical SHH signaling, the SHH ligand binds to the Patched1 (PTCH1) receptor and relieves its’ suppression of Smoothened (SMO) receptor. Antagonism of SMO results in disruption of the downstream SHH signaling cascade. Disruption to the signaling cascade causes a decrease in the translocation of the GLI1/2 transcription factors to the nucleus resulting in a decrease in expression of the GLI1/2 target genes. This decrease in gene expression causes a reduction in production of SHH secondary messengers, namely Fgf10 and members of the BMP family. This reduction in secondary messengers leads to a decrease in cellular proliferation in the palatal shelves. This reduction in cellular proliferation leads to a decrease in palatal shelf outgrowth which ultimately results in a cleft. This AOP is intended to serve as a tool for risk assessment for drug and chemical exposures during embryonic development when disruption to SHH through antagonism of SMO occurs.

Events in order:
1. Molecular initiating event: Antagonism, Smoothened receptor [molecular level]
2. Key event: Decrease, Smoothend relocation and activation [cellular level]
3. Key event: Decrease, GLI1/2 translocation to nucleus [molecular level]
4. Key event: Decrease, GLI1/2 target gene expression [cellular level]
5. Key event: Apoptosis [cellular level]
6. Key event: Decrease, Sonic Hedgehog second messenger production [cellular level]
7. Key event: Decrease, Cell proliferation [cellular level]
8. Key event: Decrease, facial prominence outgrowth [tissue level]
9. Adverse outcome: Increase, Orofacial clefting [individual level]

Causal links:
- Antagonism, Smoothened receptor leads to Decrease, Smoothend relocation and activation (adjacent, evidence moderate, quantitative understanding low)
- Decrease, Smoothend relocation and activation leads to Decrease, GLI1/2 translocation to nucleus (adjacent, evidence moderate, quantitative understanding low)
- Decrease, GLI1/2 translocation to nucleus leads to Decrease, GLI1/2 target gene expression (adjacent, evidence low, quantitative understanding low)
- Decrease, GLI1/2 target gene expression leads to Decrease, Sonic Hedgehog second messenger production (adjacent, evidence low, quantitative understanding low)
- Decrease, GLI1/2 target gene expression leads to Apoptosis (adjacent, evidence low, quantitative understanding low)
- Decrease, Sonic Hedgehog second messenger production leads to Decrease, Cell proliferation (adjacent, evidence low, quantitative understanding low)
- Apoptosis leads to Decrease, facial prominence outgrowth (adjacent, evidence low, quantitative understanding low)
- Decrease, Cell proliferation leads to Decrease, facial prominence outgrowth (adjacent, evidence low, quantitative understanding low)
- Decrease, facial prominence outgrowth leads to Increase, Orofacial clefting (adjacent, evidence moderate, quantitative understanding low)
- Antagonism, Smoothened receptor leads to Increase, Orofacial clefting (non-adjacent, evidence high, quantitative understanding moderate)

Prototypical stressors: Vismodegib (CAS 879085-55-9); SANT-1 (CAS 304909-07-7); SANT-2 (CAS 329196-48-7); SANT-3; SANT-4

Taxa (evidence): mouse
Life stages: Embryo (high)
Sex: Unspecific (high)

Background:
This AOP was developed as part of a larger network of AOPs linking disruption of SHH signaling with OFCs (OECD Advisory Group on Emerging Science in Chemicals Assessment (ESCA) workplan project 1.101.). This was the first AOP of the network to be developed and was selected due most stressors of the SHH pathway being believed to work at the level of SMO. Development was led by the Johnson lab at Michigan State University and coached by Dr. Judy Choi. This AOP serves as the primary literature for graduate student Jacob Reynolds’ dissertation project. This work was supported by the National Institutes of Health R00-ES028744 and the National Institute of Environmental Health Sciences P42ES004911.

Development strategy:
To select the key events for the AOP, we used existing knowledge of the pathway along with reviews of the SHH pathway to assemble a path that was physiologically plausible. Care was taken to select events that would be of direct regulatory relevance (i.e. a method to quantify exists). To identify sources and data for each Key Event Relationship (KER), Pubmed was used. Initially results were screened for relevance off title/abstract and any of suspected relevance were reviewed in full to determine their applicability for the KER. Each KER includes a table of relevant search information (date, search terms, citations, etc). It is the hope of the authors that this AOP is used as a tool for risk assessment for drug and chemical exposures during embryonic development when disruption to SHH through antagonism of SMO occurs.
Table 1: Literature search AOP 460

Regulatory relevance (Increase, Orofacial clefting):
OFC is one of the most common birth defects occurring in approximately 1 in 700 live births. The etiology of OFC is poorly understood and is believed to be a combination of genetic and environmental factors. Understanding the genetic and environmental factors that can lead to OFC is the first step in preventing this birth defect.

Overall assessment:
Annex 1 Table, Assessment of the relative level of confidence in the overall AOP based on rank ordered weight of evidence elements is attached in PDF format.
Annex 1

Domain of applicability:
Chemical: This AOP applies to antagonists of the SMO receptor. Chemical modulators of the SHH pathway have been identified including the natural alkaloid cyclopamine, both natural and synthetic pharmaceuticals (e.g. Vismodegib) , the widely used pesticide syergist piperonyl butoxide (PBO) with established human exposures (Lipinski, Dengler et al. 2007, Lipinski, Song et al. 2010, Wang, Lu et al. 2012, Everson, Sun et al. 2019, Rivera-González, Beames et al. 2021).
Sex: This AOP is unspecific to sex.
Life Stages: The relevant life stage for this AOP is embryonic development. More specifically, the development of the craniofacial region which occurs between GD 10.0 and GD 14.0 in the mouse and week 4-12 in human.
Taxonomic: At present, the empirical taxonomic applicability domain of this AOP is mouse (mus musculus). Most of the toxicological data that this AOP is based on has used mice as their model organism. Mice are a good analogue of human craniofacial development and undergo similar signalling by SHH. The plausible domain of applicability for this AOP is mammals due to the largely conserved mechanisms of orofacial development and embryonic pathway signalling. Canonical hedgehog signalling is largely conserved among in vertebrates and invertebrates. The pathway has been previously studied in rabbit and zebrafish (Keeler 1970, Tena and Philips 2015). Vismodegib (trade name Erivedge) is a SMO antagonist approved for use in the treatment of basal cell carcinoma. It was found to be teratogenic in rat with findings including craniofacial abnormalities (CDER 2012).

Essentiality of the key events:
To date, few studies have addressed the essentiality of the proposed sequence of key events. Evidence linking SHH disruption through a decrease in proliferation exists. The hypothesized sequence of events has a high temporal concordance for canonical SHH signaling pathway and orofacial development.
• Studies have shown that SHH signaling is required for normal facial development and plays a critical role in the growth of the facial processes that form the upper palate and lip (Bush and Jiang 2012, Kurosaka 2015).
•The epithelial derived SHH drives orofacial development through an induced gradient in the underlying mesenchyme (Lan and Jiang 2009, Kurosaka 2015). This gradient of SHH induces cellular proliferation and outgrowth of the mesenchyme (Lan and Jiang 2009).
• OFCs caused by disruption to SHH are believed to be due to a reduction in epithelial induced proliferation and the subsequent decrease in tissue outgrowth and the failure of the facial processes to meet and fuse (Lipinski, Song et al. 2010, Heyne, Melberg et al. 2015).

Weight of evidence:
Evidence Assessment
• KER ID-Title-[Adjacency], [Evidence], [Quantitative Understanding]
• Relationship 2734: Antagonism Smoothened (Event 2027) leads to Decrease, SMO relocation (Event 2044)-[Adjacent], [Moderate], [Low]-There is a high biological plausibility of this relationship and SMO localization to the primary cilia is essential for proper SHH signaling in vertebrates (Corbit, Aanstad et al. 2005, Rohatgi, Milenkovic et al. 2007, Rohatgi, Milenkovic et al. 2009). There is good evidence that the SANT compounds block the localization of SMO to the tip of the primary cilia. Contradictory in vivo data was found regarding whether cyclopamine blocks SMO relocation to the primary cilia. Further work is required to determine if SMO antagonism via cyclopamine results in decrease in SMO relocation.
• Relationship 2735: Decrease, SMO relocation (Event 2044) leads to Decrease, GLI1/2 translocation (Event 2028)-[Adjacent], [Moderate], [Low]- Moderate evidence is presented to support that a loss of SMO relocation to the primary cilia leads to a significant decrease in GLI1. GLI1 requires activation prior to nuclear translocation.
• Relationship 2721: Decrease, GLI1/2 translocation (Event 2028) leads to Decrease, GLI1/2 target gene expression (Event 2040)-[Adjacent], [Low], [Low]- There is high biological plausibility of this relationship but to date few studies were found to explore the relationship.
• Relationship 2731: Decrease GLI1/2 target gene expression (Event 2040) leads to Decrease, SHH second messenger production (Event 2043)-[Adjacent], [Low], [Low]-Coordinated signaling is paramount for proper embryonic development and the GLI signaling cascade drives feedback/forward loops with FGF and BMP signaling pathways. Support was found for SHH having a feedforward loop with FGF10 and BMP4 however further investigation into the interaction of these pathways and their crosstalk is required.
• Relationship 2732: Decrease SHH second messenger production (Event 2043) leads to Decrease, cell proliferation (Event 1821)-[Adjacent], [Low], [Low]- SHH is a known mitogen and drives proliferation through its’ secondary messengers. SHH was found to induce proliferation and FGF10 in vivo.
• Relationship 2724: Decrease, Cell proliferation (Event 1821) leads to Decrease, outgrowth (Event 2041)-[Adjacent], [Low], [Low]-SHH is a known mitogen that helps to drive the proper development of the face which includes the outgrowth of the facial prominences. To date, few studies have measured by outgrowth of the facial prominences and proliferation. Hypoplasia of pharyngeal arch 1 was found in SHH-/- embryos supporting that outgrowth is driven by proliferation and is reduced when proliferation is decreased.
• Relationship 2726: Decrease, outgrowth (Event 2041) leads to OFC (Event 2042)-[Adjacent], [Moderate], [Low]- OFCs caused by disruption to SHH are believed to be due to a reduction in epithelial induced mesenchymal proliferation and the subsequent decrease in tissue outgrowth and the failure of the facial processes to meet and fuse (Lipinski, Song et al. 2010, Heyne, Melberg et al. 2015). Mice with disrupted SHH signaling are found to have palatal shelves that are spaced apart supporting that the cleft results from an EMi dependent, but epithelial-mesenchyme transition (Emt) independent manner.
• Relationship 2792: Apoptosis (Event 1262) leads to Decrease, outgrowth (Event 2041)-[Adjacent], [Low], [Low]- SHH signaling is known to be associated with cell survival and there is a high biological plausibility that increasing apoptosis would cause a decrease in outgrowth. Supporting evidence is offered with increases in apoptosis in the mandibular arch seen in SHH signaling disrupted mice that exhibit decreased outgrowth.
• Relationship 2882: Decrease, GLI1/2 target gene expression (Event 2040) leads to Apoptosis (Event 1262) -[Adjacent], [Low], [Low]- To date few studies have examined the relationship of GLI1/2 target gene expression. There is a high biological plausibility that SHH plays a role in cell survival and death through GLI1/2 target gene expression. Decreased GLI1/2 target gene expression is seen in RA exposed dams alongside increased apoptosis on the cranial neural crest cells (CNCC).
• Relationship 2894: Antagonism Smoothened (Event 2027) leads to OFC (Event 2042)-[Non-adjacent], [High], [Moderate]- multiple studies have demonstrated in vivo that administration of SMO antagonists during critical windows of exposure leads to birth defects including OFC in a dose-dependent fashion.
Biological Plausibility
Biological plausibility refers to the structural and/or functional relationship that exists between the key events based on our understanding of normal biology. SHH signaling is largely conserved in mammals and is required for normal facial development and plays a critical role in the growth of the facial processes that form the upper palate and lip (Bush and Jiang 2012, Kurosaka 2015). Multiple antagonists of the SMO receptor have been identified through binding studies. Identified SMO antagonists include cyclopamine, vismodegib, PBO, and the SANT compounds (Lipinski, Dengler et al. 2007, Lipinski, Song et al. 2010, Wang, Lu et al. 2012, Everson, Sun et al. 2019, Rivera-González, Beames et al. 2021). While the level of support for most of the KERs is low, there is high support for the non-adjacent relationship linking antagonism of SMO and OFC.
.
Concordance of dose-response relationships
Agreed, Wiki updated- There are a limited number of studies in which multiple key events were assessed in the same study following exposure to known SMO antagonists. These studies form the basis of the dose-response concordance of this AOP. A summary of the dose-concordance can be found in Supplementary Table 2. Many of the studies identified while researching this AOP were performed using a single dose of antagonist making the study not suited for dose response concordance. This AOP would benefit greatly from increased studies designed to explore the dose-response concordance of the proposed relationships. The concentration-dependence of the key event responses regarding concentration of known in vitro and/or in vivo for some of the KEs in this AOP is summarized below.
• Concentration dependent clefting with cyclopamine exposure (Omnell, Sim et al. 1990)
• Dose dependent binding to SMO (Chen, Taipale et al. 2002)
• Concentration dependent decrease in SMO-ciliary accumulation in vitro for vismodegib exposure (Wang, Arvanites et al. 2012)
Temporal concordance
The hypothesized sequence of events is supported by the existing data and follow the field’s current understanding of the canonical SHH signaling pathway.
Consistency
The AO is not specific to this AOP. Many of the events is this AOP will overlap with AOPs linking disruption of SHH to OFC and some are expected to overlap with AOPs linking other developmental signaling pathways to OFCs.
Uncertainties, inconsistencies, and data gaps
This AOP would be strengthened by studies examining the dose-response and time-course relationships for these KERs. The main data gaps for this AOP exist in the lack of studies that have examined the relationship in the context of dose response or time course. Additional studies using the mice would help to strengthen this AOP.
Data gaps:
• Dose response and time course studies relating a Decrease, SMO relocation leads to Decrease, GLI1/2 translocation
• Dose response and time course studies relating a decrease GLI translocation leads to decrease GLI target gene expression
• Dose response and time course studies relating a Decrease, GLI1/2 target gene expression leads to Decrease, SHH second messenger production
• Dose response and time course studies relating a Decrease, SHH second messenger production leads to Decrease, Cell proliferation
• Dose response and time course studies relating a Decrease, Cell proliferation leads to Decrease, outgrowth
• Dose response and time course studies relating a Decrease, outgrowth leads to OFC
• Dose response and time course studies relating a Apoptosis leads to Decrease, Outgrowth
• Dose response and time course studies relating a Decrease, GLI1/2 target gene expression leads to Apoptosis
Inconsistencies:
• While it is well understood that cyclopamine is an antagonist of SMO, contradictory in vivo data was found regarding whether cyclopamine blocks SMO relocation to the primary cilia. Rohatgi et al used NIH 3T3s cell and found that cyclopamine did not inhibit the accumulation of SMO in the cilia even when dosed at 5-10um (>10 fold above kd). All three antagonists inhibited SHH pathway transduction and target gene expression (Rohatgi, Milenkovic et al. 2009). Corbit et al used a renal epithelial MDCK (Madin-Darby canine kidney) line was engineered to express Myc-tagged SMO. Following culture for 1hr in SHH conditioned media SMO presence in the primary cilium is upregulated while cells cultured in the presence of cyclopamine see a downregulation of SMO in the primary cilia (Corbit, Aanstad et al. 2005). Further work is required to determine if SMO antagonism via cyclopamine results in decrease in SMO relocation.
Uncertainties:
• While we know that entry to the cilia is tightly controlled, the exact mechanism of SMO ciliary trafficking is not fully understood. The primary cilia (PC) is separated from the plasma membrane by the ciliary pockets and the transition zone which function together to regulate the movement of lipids and proteins in and out of the organelle (Goetz, Ocbina et al. 2009, Rohatgi and Snell 2010). The SHH receptor PTCH contains a ciliary localization sequence in its’ carboxy tail. Localization of PTCH to the PC is essential for inhibition of SMO as deletion of the CLS in PTCH prevents PTCH localization as well as inhibition of SMO (Kim, Hsia et al. 2015) (53). SMO also contains a CLS, but only accumulates in the PC upon ligand binding (Corbit, Aanstad et al. 2005). The entry of SMO into the PC is thought to occur either laterally through the ciliary pockets or internally via recycling endosomes (Milenkovic, Scott et al. 2009). Once inside the PC, SMO can diffuse freely, however it will usually accumulate in specific locations depending upon its’ activation state. Inactive SMO will accumulate more at the base of the PC while active SMO will accumulate in the tip of the PC (Milenkovic, Weiss et al. 2015).
• The relationships and feedback/feedforward loops that exist between SHH and its’ secondary messengers primarily FGF10 and BMP4 are not well understood. More investigation into these relationships is warranted.
• The exact mechanism through which SHH promotes cell survival is not well understood. Further studies are needed to illuminate the mechanism that links SHH signaling with cell survival.
• The relationship between GLI1/2 target gene expression and increased apoptosis has a high biological plausibility although there is currently lack of studies that address this relationship.

Known modulating factors:
Modulating Factor (MF) | Influence or Outcome | KER(s) involved
| |

Quantitative considerations:
Assessment of quantitative understanding of the AOP:
The quantitative understanding for this AOP with the exception of the non-adjacent relationship between Antagonism Smoothened leads to OFC is low. Most of the data found through the literature search was obtained from studies that employed a single dose and were not conducted with dose-response or time-course in mind. For Antagonism Smoothend leads to OFC several studies with dose response data showing a dose-dependent incidence of clefting were found. This AOP would benefit from the generation of additional data that addresses these relationships in a dose response and time course methodology to allow for an increased quantitative understanding of the linkage.

Potential applications:
Considerations for potential applications of the AOP
The intended use of this AOP from a regulatory standpoint is to improve predictive potential of developmental hazards as they relate to the SHH pathway and OFCs. It is hoped that this AOP can be applied to data from in silico and in vitro high-throughput screening assays (HTS) to guide selection of agents for further investigation in more representative models of orofacial development. Disruption of the Sonic Hedgehog pathway has broader outcomes than just OFCs and SHH is known to play a role in many aspects of embryonic development including patterning of many systems and limb and digit development. This AOP can be used as part of an integrated assessment of toxicity and can help to guide risk assessment for potential exposures during development.
There is a need for development of New Approach Methodologies (NAMs) to increase understanding of the relationships that exist within this AOP to provide facilitate screenings abilities. Humans are exposed to upwards of 80,000 industrial chemicals and natural products, the majority of which have not undergone any type of toxicity testing either alone or in mixtures. Even highly regulated drugs are typically not tested for safety in pregnant women for obvious reasons despite the medical need in this population (Wise 2022). To help address this, we have engineered an in vitro microphysiological model (MPM) model of orofacial development to facilitate the study of both normal and abnormal orofacial development including disruption of SHH (Johnson, Vitek et al. 2021, Reynolds, Vitek et al. 2022). Traditional high throughput screening (HTS) assays are optimized for one pathway: one readout. This oversimplifies toxicant metabolism, intercellular pathway interactions, and ultimately makes the assay not representative of real-life exposures. Problems with HTS in drug discovery have been identified including missing intercellular interactions, co-exposures, and off target safety (Macarron, Banks et al. 2011). We can learn from these identified problems and engineer in vitro systems to more accurately recapitulate the biology to give a more thorough assessment of chemical and drug exposure.

References:
Bush, J. O. and R. Jiang (2012). "Palatogenesis: morphogenetic and molecular mechanisms of secondary palate development." Development 139(2): 231-243.
Center for Drug Evaluation and Research 2012. Application number 203388Orig1s000
Chen, J. K., J. Taipale, M. K. Cooper and P. A. Beachy (2002). "Inhibition of Hedgehog signaling by direct binding of cyclopamine to Smoothened." Genes Dev 16(21): 2743-2748.
Corbit, K. C., P. Aanstad, V. Singla, A. R. Norman, D. Y. R. Stainier and J. F. Reiter (2005). "Vertebrate Smoothened functions at the primary cilium." Nature 437(7061): 1018-1021.
Everson, J. L., M. R. Sun, D. M. Fink, G. W. Heyne, C. G. Melberg, K. F. Nelson, P. Doroodchi, L. J. Colopy, C. M. Ulschmid, A. A. Martin, M. T. McLaughlin and R. J. Lipinski (2019). "Developmental Toxicity Assessment of Piperonyl Butoxide Exposure Targeting Sonic Hedgehog Signaling and Forebrain and Face Morphogenesis in the Mouse: An in Vitro and in Vivo Study." Environ Health Perspect 127(10): 107006.
Goetz, S. C., P. J. Ocbina and K. V. Anderson (2009). "The primary cilium as a Hedgehog signal transduction machine." Methods Cell Biol 94: 199-222.
Heyne, G. W., C. G. Melberg, P. Doroodchi, K. F. Parins, H. W. Kietzman, J. L. Everson, L. J. Ansen-Wilson and R. J. Lipinski (2015). "Definition of critical periods for Hedgehog pathway antagonist-induced holoprosencephaly, cleft lip, and cleft palate." PLoS One 10(3): e0120517.
IPDTOC Working Group(2011). "Prevalence at birth of cleft lip with or without cleft palate: data from the International Perinatal Database of Typical Oral Clefts (IPDTOC)." Cleft Palate Craniofac J 48(1): 66-81.
Jeong, J. and A. P. McMahon (2002). "Cholesterol modification of Hedgehog family proteins." The Journal of Clinical Investigation 110(5): 591-596.
Johnson, B. P., R. A. Vitek, M. M. Morgan, D. M. Fink, T. G. Beames, P. G. Geiger, D. J. Beebe and R. J. Lipinski (2021). "A Microphysiological Approach to Evaluate Effectors of Intercellular Hedgehog Signaling in Development." Front Cell Dev Biol 9: 621442.
Keeler RF. Teratogenic compounds of Veratrum californicum (Durand) X. Cyclopia in rabbits produced by cyclopamine. Teratology. 1970 May;3(2):175-80. doi: 10.1002/tera.1420030210. PMID: 4986632.
Kim, J., E. Y. Hsia, A. Brigui, A. Plessis, P. A. Beachy and X. Zheng (2015). "The role of ciliary trafficking in Hedgehog receptor signaling." Sci Signal 8(379): ra55.
Kurosaka, H. (2015). "The Roles of Hedgehog Signaling in Upper Lip Formation." Biomed Res Int 2015: 901041.
Lan, Y. and R. Jiang (2009). "Sonic hedgehog signaling regulates reciprocal epithelial-mesenchymal interactions controlling palatal outgrowth." Development 136(8): 1387-1396.
Lauth, M., A. Bergström, T. Shimokawa and R. Toftgård (2007). "Inhibition of GLI-mediated transcription and tumor cell growth by small-molecule antagonists." Proc Natl Acad Sci U S A 104(20): 8455-8460.
Lidral, A. C., L. M. Moreno and S. A. Bullard (2008). "Genetic Factors and Orofacial Clefting." Semin Orthod 14(2): 103-114.
Lipinski, R. J. and W. Bushman (2010). "Identification of Hedgehog signaling inhibitors with relevant human exposure by small molecule screening." Toxicol In Vitro 24(5): 1404-1409.
Lipinski, R. J., E. Dengler, M. Kiehn, R. E. Peterson and W. Bushman (2007). "Identification and characterization of several dietary alkaloids as weak inhibitors of hedgehog signaling." Toxicol Sci 100(2): 456-463.
Lipinski, R. J., C. Song, K. K. Sulik, J. L. Everson, J. J. Gipp, D. Yan, W. Bushman and I. J. Rowland (2010). "Cleft lip and palate results from Hedgehog signaling antagonism in the mouse: Phenotypic characterization and clinical implications." Birth Defects Res A Clin Mol Teratol 88(4): 232-240.
Lipinski, R. J., C. Song, K. K. Sulik, J. L. Everson, J. J. Gipp, D. Yan, W. Bushman and I. J. Rowland (2010). "Cleft lip and palate results from Hedgehog signaling antagonism in the mouse: Phenotypic characterization and clinical implications." Birth defects research. Part A, Clinical and molecular teratology 88(4): 232-240.
Macarron, R., M. N. Banks, D. Bojanic, D. J. Burns, D. A. Cirovic, T. Garyantes, D. V. Green, R. P. Hertzberg, W. P. Janzen, J. W. Paslay, U. Schopfer and G. S. Sittampalam (2011). Impact of high-throughput screening in biomedical research. Nat Rev Drug Discov. England. 10: 188-195.
Milenkovic, L., M. P. Scott and R. Rohatgi (2009). "Lateral transport of Smoothened from the plasma membrane to the membrane of the cilium." J Cell Biol 187(3): 365-374.
Milenkovic, L., L. E. Weiss, J. Yoon, T. L. Roth, Y. S. Su, S. J. Sahl, M. P. Scott and W. E. Moerner (2015). "Single-molecule imaging of Hedgehog pathway protein Smoothened in primary cilia reveals binding events regulated by Patched1." Proc Natl Acad Sci U S A 112(27): 8320-8325.
Omnell, M. L., F. R. Sim, R. F. Keeler, L. C. Harne and K. S. Brown (1990). "Expression of Veratrum alkaloid teratogenicity in the mouse." Teratology 42(2): 105-119.
Petrova, E., J. Rios-Esteves, O. Ouerfelli, J. F. Glickman and M. D. Resh (2013). "Inhibitors of Hedgehog acyltransferase block Sonic Hedgehog signaling." Nat Chem Biol 9(4): 247-249.
Reynolds, J. I., R. A. Vitek, P. G. Geiger and B. P. Johnson (2022). Engineering Epithelial–Mesenchymal Microtissues to Study Cell–Cell Interactions in Development. Craniofacial Development: Methods and Protocols. S. Dworkin. New York, NY, Springer US: 201-213.
Rivera-González, K. S., T. G. Beames and R. J. Lipinski (2021). "Examining the developmental toxicity of piperonyl butoxide as a Sonic hedgehog pathway inhibitor." Chemosphere 264: N.PAG-N.PAG.
Rohatgi, R., L. Milenkovic, R. B. Corcoran and M. P. Scott (2009). "Hedgehog signal transduction by Smoothened: pharmacologic evidence for a 2-step activation process." Proc Natl Acad Sci U S A 106(9): 3196-3201.
Rohatgi, R., L. Milenkovic and M. P. Scott (2007). "Patched1 regulates hedgehog signaling at the primary cilium." Science 317(5836): 372-376.
Rohatgi, R. and W. J. Snell (2010). "The ciliary membrane." Curr Opin Cell Biol 22(4): 541-546.
Tena TC, Philipp M. Assessing Smoothened-mediated Hedgehog signaling in zebrafish. Methods Cell Biol. 2016;132:147-64. doi: 10.1016/bs.mcb.2015.10.001. Epub 2015 Dec 24. PMID: 26928543
Wang, J., J. Lu, R. A. Mook, Jr., M. Zhang, S. Zhao, L. S. Barak, J. H. Freedman, H. K. Lyerly and W. Chen (2012). "The insecticide synergist piperonyl butoxide inhibits hedgehog signaling: assessing chemical risks." Toxicol Sci 128(2): 517-523.
Wang, Y., A. C. Arvanites, L. Davidow, J. Blanchard, K. Lam, J. W. Yoo, S. Coy, L. L. Rubin and A. P. McMahon (2012). "Selective identification of hedgehog pathway antagonists by direct analysis of smoothened ciliary translocation." ACS Chem Biol 7(6): 1040-1048.
Wise, J. (2022). "Pregnant women should be included in clinical trials to improve outcomes, says commission." Bmj 377: o1193.